Target: RAC1
Organism: Homo sapiens
Identifier: P63000
Protein name: Ras-related C3 botulinum toxin substrate 1

Regulation collected from pathway and interaction resources:
PAK1 (Serine/threonine-protein kinase PAK 1) activates or inhibits RAC1 [Adhesome, BioGRID, CancerCellMap, DOMINO, HINT, HPRD, InnateDB, IntAct, LMPID, Lit-BM-17, NetPath, PhosphoPoint, SPIKE, Wang; PMID 10224076, 10592173, 11030651, 11950930, 12123608, 12650940, 12879077, 15075243, 15673687, 15688026, 16002993, 16368433, 16492808, 16678097, 17245428, 18325335, 18854161, 19270716, 19327867, 19596003, 19732720, 19893577, 20936779, 21167153, 21454543, 21474670, 22117219, 24792722, 25843002, 7493928, 8107774, 9032259, 9148763, 9535855, 9989831, 15212766, 16551621, 25819133, 14579272, 11130076, 15187088, 15289329, 15548653, 15700267, 16630611, 17389360, 19277120, 19693014, 19961560, 20810653, 21029865, 22581261, 24056087, 24172987, 24625804, 25150978, 26175416, 29615491, 10706722, 10802735, 11134022, 7744004, 38833990, 9601050, 17145710]
ARHGDIA (Rho GDP-dissociation inhibitor 1) inhibits RAC1 [BioGRID, HINT, HPRD, InnateDB, IntAct, Lit-BM-17, SIGNOR, SPIKE, Wang; PMID 10673424, 22393046, 10346909, 11368848, 11513578, 11513579, 17245428, 17353931, 22157745, 35271311, 21900206, 19961560, 27173435, 9490022, 20696765, 16189514]
IQGAP1 (Ras GTPase-activating-like protein IQGAP1) inhibits (majority of sources) or activates RAC1 [CA1, HINT, HPRD, InnateDB, IntAct, SIGNOR, SPIKE, Wang; PMID 8798539, 9199170, 18809683, 21451103, 23982733, 28007913, 35271311, 9535855, 19079338, 8670801, 8702968, 8756646, 15217908, 31980649, 15695813]
RPS6KB1 (Ribosomal protein S6 kinase beta-1) acts on RAC1 [ACSN, HPRD, PhosphoPoint, SPIKE; PMID 11108711, 12713446, 15905173, 16286006, 17052453, 17053147, 18423201, 19339977, 19720745, 20647036, 20832730, 21233202, 11438723]
VAV1 (Proto-oncogene vav) activates RAC1 [Adhesome, Cui2007, HINT, HPRD, Lit-BM-17, NetPath, SIGNOR, SPIKE, Wang; PMID 10592173, 10744696, 11287617, 11790798, 16397238, 18488041, 18511940, 8990121, 9601639, 18589439, 32203420, 10727406, 23525006]
TIAM1 (Rho guanine nucleotide exchange factor TIAM1) activates RAC1 [ACSN, Adhesome, BioGRID, CA1, HINT, HPRD, KEGG, Lit-BM-17, SIGNOR, SPIKE, Wang; PMID 11955434, 12829230, 15611338, 15967165, 10212259, 10592173, 11130063, 11595749, 7753201, 8910315, 32203420, 12393875]
NCF2 (Neutrophil cytosol factor 2) activates (majority of sources) or inhibits RAC1 [BioGRID, Cui2007, HINT, HPRD, IntAct, Lit-BM-17, SPIKE, Wang; PMID 11090627, 11896062, 38355798, 7738010, 8036496, 9255350, 9624165, 9642115, 25416956, 25301945, 16189514]
ARHGEF7 (Rho guanine nucleotide exchange factor 7) activates RAC1 [Adhesome, CA1, HINT, HPRD, InnateDB, IntAct, KEGG, SPIKE, Wang; PMID 10592173, 11309380, 14557270, 16492808, 18684957, 24792722, 9659915, 25150978, 16983070]
TRIO (Triple functional domain protein) activates RAC1 [Adhesome, BioGRID, Cui2007, DIP, HINT, HPRD, PhosphoPoint, SIGNOR, Wang; PMID 10798395, 10847683, 11595749, 8643598, 9464532, 21422296, 17391702, 32203420, 35779635]
PREX1 (Phosphatidylinositol 3,4,5-trisphosphate-dependent Rac exchanger 1 protein) activates RAC1 [ACSN, DIP, HINT, KEGG, KEGG-MEDICUS, SIGNOR, Wang; PMID 11955434, 12829230, 15611338, 15967165, 21172654, 27150042, 26112412, 32203420]
RAP1GDS1 (Rap1 GTPase-GDP dissociation stimulator 1) activates RAC1 [HINT, HPRD, InnateDB, IntAct, Lit-BM-17, SIGNOR, SPIKE, Wang; PMID 11948427, 25150978, 33961781, 35271311, 20936779, 20709748, 21242305, 16189514]
DOCK1 (Dedicator of cytokinesis protein 1) activates RAC1 [Adhesome, BioGRID, HINT, HPRD, IntAct, KEGG, KEGG-MEDICUS, SIGNOR, SPIKE, Wang; PMID 10592173, 12134158, 15247908, 15723800, 9808620, 25533347, 17145710]
HACE1 (E3 ubiquitin-protein ligase HACE1) inhibits RAC1 [BioGRID, HINT, IntAct, SIGNOR; PMID 23864022, 28317937, 37846480, 22036506, 22614015, 29362425, 30659265]
PREX2 (Phosphatidylinositol 3,4,5-trisphosphate-dependent Rac exchanger 2 protein) activates RAC1 [ACSN, SIGNOR, Wang; PMID 11955434, 12829230, 15611338, 15967165, 21172654, 25829446, 32203420]
SRC (Proto-oncogene tyrosine-protein kinase Src) activates RAC1 [Cui2007, KEGG, KEGG-MEDICUS, PhosphoSite, REACH, RLIMS-P, SIGNOR, Sparser, Wang, iPTMnet; PMID 21798346, 22163037, 26816343, 29036929, 30544910, 32392742, 17991704]
DOCK2 (Dedicator of cytokinesis protein 2) activates RAC1 [HINT, HPRD, SPIKE, Wang; PMID 10559471, 12134158, 15723800, 21613211, 22331897, 17145710]
PAK2 (Serine/threonine-protein kinase PAK 2) activates RAC1 [HINT, HPRD, IntAct, Lit-BM-17, PhosphoPoint, SPIKE, Wang; PMID 19264842, 20696164, 22705156, 32707033, 9535855, 20936779]
PIK3R1 (Phosphatidylinositol 3-kinase regulatory subunit alpha) activates RAC1 [HINT, HPRD, SPIKE, Wang; PMID 25284480, 26475863, 12086876, 7629060, 8034624, 12515821]
PTK2 (Focal adhesion kinase 1) activates RAC1 [Adhesome, PhosphoSite, REACH, SIGNOR, SPIKE, Sparser, Wang, iPTMnet; PMID 20936779, 22163037, 34252134, 26816343, 29036929, 30544910]
VAV2 (Guanine nucleotide exchange factor VAV2) activates RAC1 [Adhesome, CA1, Cui2007, HPRD, SIGNOR, Wang; PMID 10592173, 16397238, 11790798, 8990121, 10982832, 32203420]
ARHGAP32 (Rho GTPase-activating protein 32) inhibits (majority of sources) or activates RAC1 [Adhesome, CA1, HINT, SignaLink3; PMID 12454018, 12531901, 12819203, 12446789, 23331499]
DVL1 (Segment polarity protein dishevelled homolog DVL-1) activates RAC1 [HPRD, NetPath, SIGNOR, SPIKE, SignaLink3, Wang; PMID 12533515, 19365405, 15608632, 17363564, 23331499]
ELMO1 (Engulfment and cell motility protein 1) activates RAC1 [Adhesome, HINT, SPIKE, Wang; PMID 14638695, 15247908, 15723800, 34290093, 17145710]
PRKCA (Protein kinase C alpha type) activates RAC1 [ACSN, Adhesome, HPRD, PhosphoPoint, SPIKE, Wang; PMID 18851840, 20027184, 21474067, 11284700, 16628218]
RALBP1 (RalA-binding protein 1) inhibits (majority of sources) or activates RAC1 [CA1, Cui2007, HINT, HPRD, KEGG, SIGNOR, SPIKE, Wang; PMID 9395447, 32203420, 7673236, 21686269, 16189514]
ARHGAP35 (Rho GTPase-activating protein 35) inhibits RAC1 [Adhesome, HINT, SIGNOR, Wang; PMID 10873807, 1894621, 32203420, 9535855]
AKT1 (RAC-alpha serine/threonine-protein kinase) activates or inhibits RAC1 [Adhesome, BEL-Large-Corpus, Cui2007, HPRD, HPRD-phos, KEGG, Kinexus, PhosphoPoint, PhosphoSite, REACH, SIGNOR, Wang, iPTMnet; PMID 10617634, 18669648, 23512198]
ARHGEF2 (Rho guanine nucleotide exchange factor 2) activates RAC1 [Adhesome, CA1, Cui2007, HPRD, SPIKE, Wang; PMID 11595749, 9857026, 16189514]
ARHGEF6 (Rho guanine nucleotide exchange factor 6) activates RAC1 [Adhesome, KEGG, SIGNOR, Wang; PMID 10592173, 16492808, 26507661]
CHN2 (Beta-chimaerin) inhibits RAC1 [BioGRID, HINT, HPRD, Lit-BM-17, SIGNOR, SPIKE, Wang; PMID 11278894, 16628218, 32203420]
DVL2 (Segment polarity protein dishevelled homolog DVL-2) activates RAC1 [HPRD, NetPath, SignaLink3, Wang; PMID 12533515, 15262978, 23331499]
MAPK3 (Mitogen-activated protein kinase 3) acts on RAC1 [PhosphoSite, iPTMnet; PMID 24043306, 30062409, 33417283]
OPHN1 (Oligophrenin-1) activates RAC1 [HPRD, SIGNOR; PMID 11998687, 9582072, 12932438]
PAK3 (Serine/threonine-protein kinase PAK 3) activates RAC1 [HINT, KEGG, Lit-BM-17, Wang; PMID 11478794, 11862216, 25301945]
PAK6 (Serine/threonine-protein kinase PAK 6) activates RAC1 [HINT, Wang; PMID 11773441, 26375402, 32707033]
SH3BP1 (SH3 domain-binding protein 1) inhibits RAC1 [HPRD, SIGNOR, SPIKE; PMID 10508610, 32203420, 16189514]
ACTA1 (Actin, alpha skeletal muscle) activates RAC1 [HPRD, SPIKE, Wang; PMID 11027608, 16189514]
ARHGAP1 (Rho GTPase-activating protein 1) inhibits RAC1 [HINT, Lit-BM-17, Wang; PMID 14749388, 9535855]
ARHGAP15 (Rho GTPase-activating protein 15) inhibits RAC1 [HPRD, SIGNOR, SPIKE; PMID 12650940, 32203420]
ARHGAP31 (Rho GTPase-activating protein 31) inhibits RAC1 [HINT, SIGNOR, SPIKE; PMID 32203420, 20936779]
ARHGAP33 (Rho GTPase-activating protein 33) inhibits RAC1 [SIGNOR, SPIKE; PMID 32203420, 20936779]
ARHGAP44 (Rho GTPase-activating protein 44) inhibits RAC1 [HINT, SIGNOR; PMID 11431473, 32203420]
ARHGDIB (Rho GDP-dissociation inhibitor 2) inhibits RAC1 [ACSN, HPRD; PMID 9113980, 9799233]
ARHGEF19 (Rho guanine nucleotide exchange factor 19) activates RAC1 [DOMINO, SPIKE; PMID 18256687, 15485661]
ARHGEF4 (Rho guanine nucleotide exchange factor 4) activates RAC1 [HINT, Lit-BM-17, SPIKE, Wang; PMID 10947987, 20936779]
CALM1 (Calmodulin-1) activates RAC1 [CA1; PMID 8918462, 9813038]
CALM2 (Calmodulin-2) activates RAC1 [CA1; PMID 8918462, 9813038]
CALM3 (Calmodulin-3) activates RAC1 [CA1; PMID 8918462, 9813038]
CHN1 (N-chimaerin) inhibits (majority of sources) or activates RAC1 [Cui2007, HPRD, SIGNOR, Wang; PMID 8496137, 32203420]
DEF6 (Differentially expressed in FDCP 6 homolog) activates RAC1 [Adhesome, HPRD, SPIKE, Wang; PMID 15023524, 16189514]
DVL3 (Segment polarity protein dishevelled homolog DVL-3) activates RAC1 [SIGNOR, SignaLink3, Wang; PMID 12533515, 23331499]
KALRN (Kalirin) activates RAC1 [BioGRID, HINT, Wang; PMID 21483438, 9139723]
MAP3K11 (Mitogen-activated protein kinase kinase kinase 11) acts on RAC1 [HPRD, PhosphoPoint, RLIMS-P; PMID 9427749, 16831194]
MAPK8 (Mitogen-activated protein kinase 8) activates RAC1 [Adhesome; PMID 10592173, 18423204]
MTSS1 (Protein MTSS 1) activates RAC1 [SIGNOR, SignaLink3; PMID 16280553, 23331499]
NCK1 (SH2/SH3 adapter protein NCK1) activates RAC1 [HPRD, SPIKE, Wang; PMID 10766742, 16189514]
PAK5 (Serine/threonine-protein kinase PAK 5) activates RAC1 [HPRD, PhosphoPoint, SPIKE, Wang; PMID 11756552, 16189514]
PIK3CA (Phosphatidylinositol 4,5-bisphosphate 3-kinase catalytic subunit alpha isoform) activates RAC1 [Adhesome, Cui2007, Wang; PMID 10592173, 9148763]
PIK3CG (Phosphatidylinositol 4,5-bisphosphate 3-kinase catalytic subunit gamma isoform) activates RAC1 [SignaLink3, Wang; PMID 15009099, 23331499]
PRKCI (Protein kinase C iota type) acts on RAC1 [HPRD, InnateDB, Lit-BM-17, PhosphoPoint, SPIKE; PMID 11260256, 17145710]
PTEN (Phosphatidylinositol 3,4,5-trisphosphate 3-phosphatase and dual-specificity protein phosphatase PTEN) activates RAC1 [SignaLink3; PMID 10753747, 23331499]
RASGRF1 (Ras-specific guanine nucleotide-releasing factor 1) activates RAC1 [CA1, Cui2007, HPRD, MPPI, Wang; PMID 10220378, 10544264]
VAV3 (Guanine nucleotide exchange factor VAV3) activates RAC1 [Adhesome, HPRD, KEGG, Wang; PMID 10523675, 10592173]
ABI1+EPS8+SOS1 complex activates RAC1 [SPIKE; PMID 12515821]
ABR (Active breakpoint cluster region-related protein) inhibits RAC1 [SIGNOR, Wang; PMID 32203420]
ARAP1 (Arf-GAP with Rho-GAP domain, ANK repeat and PH domain-containing protein 1) inhibits RAC1 [SIGNOR, Wang; PMID 32203420]
ARAP2 (Arf-GAP with Rho-GAP domain, ANK repeat and PH domain-containing protein 2) inhibits RAC1 [SIGNOR, Wang; PMID 32203420]
ARAP3 (Arf-GAP with Rho-GAP domain, ANK repeat and PH domain-containing protein 3) inhibits RAC1 [SIGNOR; PMID 32203420]
ARHGAP12 (Rho GTPase-activating protein 12) inhibits RAC1 [SIGNOR; PMID 32203420]
ARHGAP17 (Rho GTPase-activating protein 17) activates (majority of sources) or inhibits RAC1 [KEGG, SIGNOR, Wang; PMID 26507661]
ARHGAP20 (Rho GTPase-activating protein 20) inhibits RAC1 [SIGNOR; PMID 32203420]
ARHGAP22 (Rho GTPase-activating protein 22) inhibits RAC1 [SIGNOR; PMID 32203420]
ARHGAP23 (Rho GTPase-activating protein 23) inhibits RAC1 [SIGNOR; PMID 32203420]
ARHGAP24 (Rho GTPase-activating protein 24) inhibits RAC1 [Adhesome, Wang; PMID 15611138]
ARHGAP27 (Rho GTPase-activating protein 27) inhibits RAC1 [SIGNOR; PMID 32203420]
ARHGAP30 (Rho GTPase-activating protein 30) inhibits RAC1 [SIGNOR; PMID 32203420]
ARHGAP39 (Rho GTPase-activating protein 39) inhibits (majority of sources) or activates RAC1 [SIGNOR, Wang; PMID 32203420]
ARHGAP4 (Rho GTPase-activating protein 4) inhibits RAC1 [SIGNOR, Wang; PMID 32203420]
ARHGAP5 (Rho GTPase-activating protein 5) inhibits RAC1 [Adhesome, Wang; PMID 10873807]
ARHGAP9 (Rho GTPase-activating protein 9) inhibits RAC1 [SIGNOR, Wang; PMID 32203420]
ARHGEF10 (Rho guanine nucleotide exchange factor 10) activates RAC1 [SIGNOR; PMID 32203420]
ARHGEF25 (Rho guanine nucleotide exchange factor 25) activates RAC1 [SIGNOR, Wang; PMID 16314529]
BCAR3 (Breast cancer anti-estrogen resistance protein 3) activates RAC1 [Adhesome, Wang; PMID 14583477]
BCR (Breakpoint cluster region protein) inhibits RAC1 [SIGNOR, Wang; PMID 32203420]
CDC42BPG (Serine/threonine-protein kinase MRCK gamma) acts on RAC1 [HPRD, PhosphoPoint; PMID 15194684]
CDH4 (Cadherin-4) activates RAC1 [SIGNOR; PMID 18701479]
CTNNB1 (Catenin beta-1) activates RAC1 [BioGRID, Wang; PMID 26370090]
CTNND1 (Catenin delta-1) activates RAC1 [KEGG, SIGNOR, Wang; PMID 22946057]
CYRIB (CYFIP-related Rac1 interactor B) inhibits RAC1 [HINT, KEGG; PMID 33217330]
DOCK10 (Dedicator of cytokinesis protein 10) activates RAC1 [SIGNOR; PMID 32203420]
DOCK3 (Dedicator of cytokinesis protein 3) activates RAC1 [SIGNOR; PMID 32203420]
DOCK4 (Dedicator of cytokinesis protein 4) activates RAC1 [SIGNOR; PMID 32009906]
DOCK6 (Dedicator of cytokinesis protein 6) activates RAC1 [SIGNOR, Wang; PMID 23462102]
DOCK7 (Dedicator of cytokinesis protein 7) activates RAC1 [SIGNOR, Wang; PMID 29187380]
EGFR (Epidermal growth factor receptor) activates RAC1 [Cui2007, REACH, Wang; PMID 30261690]
EIF2AK2 (Interferon-induced, double-stranded RNA-activated protein kinase) acts on RAC1 [HPRD, PhosphoPoint, SPIKE; PMID 7738010]
ELMO2 (Engulfment and cell motility protein 2) activates RAC1 [SIGNOR; PMID 25533347]
FAM13A (Protein FAM13A) inhibits RAC1 [SIGNOR; PMID 32203420]
FAM13B (Protein FAM13B) inhibits RAC1 [SIGNOR; PMID 32203420]
FGD5 (FYVE, RhoGEF and PH domain-containing protein 5) activates RAC1 [SIGNOR; PMID 32203420]
FN1 (Fibronectin) activates RAC1 [Lit-BM-17, Wang; PMID 19738201]
GMIP (GEM-interacting protein) inhibits RAC1 [SIGNOR; PMID 32203420]
GNAI1 (Guanine nucleotide-binding protein G(i) subunit alpha-1) activates RAC1 [Cui2007, SIGNOR, Wang; PMID 11099498]
HACD3 (Very-long-chain (3R)-3-hydroxyacyl-CoA dehydratase 3) inhibits RAC1 [HPRD, Wang; PMID 10747961]
KEAP1 (Kelch-like ECH-associated protein 1) inhibits RAC1 [NRF2ome; PMID 18476723]
KTN1 (Kinectin) activates RAC1 [Adhesome, HPRD; PMID 8769096]
LRRK1 (Leucine-rich repeat serine/threonine-protein kinase 1) activates RAC1 [SIGNOR; PMID 27600824]
MAP3K4 (Mitogen-activated protein kinase kinase kinase 4) acts on RAC1 [CancerCellMap, HPRD, NetPath, PhosphoPoint; PMID 9305638]
MCF2 (Proto-oncogene DBL) activates RAC1 [SIGNOR, Wang; PMID 32203420]
MVD (Diphosphomevalonate decarboxylase) activates RAC1 [SIGNOR; PMID 25378391]
MYO9B (Unconventional myosin-IXb) inhibits RAC1 [SIGNOR; PMID 32203420]
NGEF (Ephexin-1) activates (majority of sources) or inhibits RAC1 [KEGG, SPIKE, Wang; PMID 18256687]
PIK3R2 (Phosphatidylinositol 3-kinase regulatory subunit beta) activates RAC1 [SPIKE, Wang; PMID 12515821]
PIP5K1C (Phosphatidylinositol 4-phosphate 5-kinase type-1 gamma) activates RAC1 [Adhesome; PMID 12874273]
PLD1 (Phospholipase D1) activates RAC1 [Adhesome, HPRD; PMID 11950936]
PLEKHG6 (Pleckstrin homology domain-containing family G member 6) activates RAC1 [SIGNOR; PMID 32203420]
PTK2B (Protein-tyrosine kinase 2-beta) activates RAC1 [Adhesome, Cui2007, KEGG, Wang; PMID 10592173]
RAB7A (Ras-related protein Rab-7a) activates RAC1 [SIGNOR; PMID 16040606]
RACGAP1 (Rac GTPase-activating protein 1) inhibits RAC1 [SIGNOR, Wang; PMID 32203420]
RASGRF2 (Ras-specific guanine nucleotide-releasing factor 2) activates RAC1 [SIGNOR, Wang; PMID 32203420]
RHOA (Transforming protein RhoA) inhibits RAC1 [Adhesome, KEGG, Wang; PMID 10592173]
RHOH (Rho-related GTP-binding protein RhoH) inhibits RAC1 [SIGNOR; PMID 18089848]
SDC4 (Syndecan-4) activates RAC1 [SIGNOR, Wang; PMID 23290138]
SOS1 (Son of sevenless homolog 1) activates RAC1 [Adhesome, Cui2007, Wang; PMID 9438849]
SRGAP1 (SLIT-ROBO Rho GTPase-activating protein 1) inhibits RAC1 [SIGNOR; PMID 32203420]
SRGAP2 (SLIT-ROBO Rho GTPase-activating protein 2) inhibits RAC1 [SIGNOR; PMID 32203420]
SRGAP3 (SLIT-ROBO Rho GTPase-activating protein 3) inhibits RAC1 [SIGNOR; PMID 32203420]
SYDE2 (Rho GTPase-activating protein SYDE2) inhibits RAC1 [SIGNOR; PMID 32203420]
TAGAP (T-cell activation Rho GTPase-activating protein) inhibits RAC1 [SIGNOR; PMID 32203420]
TESK1 (Dual specificity testis-specific protein kinase 1) activates RAC1 [Adhesome; PMID 15169836]
TGFBR1 (TGF-beta receptor type-1) activates RAC1 [SIGNOR; PMID 19726546]
TIAM2 (Rho guanine nucleotide exchange factor TIAM2) activates RAC1 [SIGNOR, Wang; PMID 32203420]
TLR2 (Toll-like receptor 2) activates RAC1 [HPRD, InnateDB, KEGG, Wang; PMID 11101877]
Signalling regulators without a cited paper, each activates RAC1: ABI1, AGRN, ARHGEF1, CACNA1A, CADM1, CAMK1G, CAMK2B, CAPNS1, CD44, CDH1, CDH13, CDH2, CDKN1A, CRKL, CTNNA1, CXCL12, CXCR4, DAG1, DMD, EDN1, EDNRA, EFNB1, EFNB2, EFNB3, EPHB1, EPHB2, EPHB4, FARP2, GAB1, GIT2, GNA12, GNAI2, GNAI3, GNAO1, GNAZ, GNB1, GNG2, HGF, HRAS, ITGA1, ITGA5, ITGAV, ITGB1, ITGB3, JUP, KRAS, LAMA1, LAMA2, LAMA3, LAMA4, LAMA5, LAMB1, LAMB2, LAMB3, LAMC1, LAMC2, LAMC3, MUSK, NCK2, NGF, NPPA, NRAS, NTN1, NTRK1, PAFAH1B1, PAK4, PDGFB, PDGFRB, PIK3C2G, PIK3CB, PIK3CD, PIK3R3, PIK3R5, PLAUR, PXN, RHOG, ROR2, S1PR1, S1PR3, SPP1, TNFRSF1A, UNC5A, VEGFA, WASL, YES1 [Wang]; ABL1, ARF6, ARHGEF5, BCAR1, DAPP1, FYN, RALGDS, SPATA13 [KEGG, Wang]; CAMK1, CAPN1, CFB, DYNLL1, GNGT1, GRB2, LYN, PRKCB, RAP1B, RASGRP2, RGS6, SHC1 [Cui2007, Wang]; CCN3, CSE1L, GULP1, HAVCR1, NCOA1, PLXNA1, RAP1A, SLK, SYNM, TERF2IP, TIMELESS [KEGG]; DOCK1+ELMO1, DOCK1+ELMO2, DOCK1+ELMO3 [KEGG-MEDICUS]; NGFR [Cui2007, KEGG, Wang]
Signalling regulators without a cited paper, each inhibits RAC1: ARFGAP1, ARFGAP3, ARHGAP6, ASAP1, ASAP2, ECT2, EFNA1, EPHA2, EPHB3, GIT1, ITGA4, NME1, PTP4A1, PTP4A3, SERPINB5, TP53 [Wang]; PFDN5, PLXNB2 [KEGG]; RASA1 [Cui2007, Wang]
Signalling regulators without a cited paper, each activates (majority of sources) or inhibits RAC1: MTG1 [Cui2007, Wang]; RIPK1 [KEGG]
PTTG1 (Securin) induces transcription of RAC1 [TRRUST; PMID 22081074]
hsa-miR-122a;hsa-miR-122 targets the mRNA of RAC1 [miRTarBase; PMID 19935707, 26540468]
hsa-miR-142-3p targets the mRNA of RAC1 [miRTarBase; PMID 24743945, 34109430]
hsa-miR-146;hsa-miR-146a targets the mRNA of RAC1 [miRTarBase; PMID 25214035, 31960423]
hsa-miR-224-5p targets the mRNA of RAC1 [miRTarBase; PMID 27222381, 31897093]
hsa-miR-101-3p targets the mRNA of RAC1 [miRTarBase; PMID 28109909]
hsa-miR-124-3p targets the mRNA of RAC1 [miRTarBase; PMID 23334332]
hsa-miR-142-5p targets the mRNA of RAC1 [miRTarBase; PMID 25530132]
hsa-miR-194-5p targets the mRNA of RAC1 [miRTarBase; PMID 20979124]
hsa-miR-200b-3p targets the mRNA of RAC1 [miRTarBase; PMID 33122632]
hsa-miR-200c targets the mRNA of RAC1 [miRTarBase; PMID 33122632]
hsa-miR-574-3p targets the mRNA of RAC1 [miRTarBase; PMID 23554959]
Small molecules without a cited paper, each acts on RAC1: 42611257, 44462760 [CancerDrugsDB]
Phosphorylation at Tyr64 by SRC [PhosphoSite, REACH, RLIMS-P, Sparser; PMID 22163037, 26816343, 29036929, 30544910, 32392742]; PTK2 [PhosphoSite, REACH, Sparser; PMID 26816343, 29036929, 30544910]
Phosphorylation at Ser71 by AKT1 [BEL-Large-Corpus, HPRD, KEA, PhosphoSite, REACH, SIGNOR; PMID 10617634, 18669648]
Phosphorylation at Thr108 by MAPK3 [PhosphoSite]
Ubiquitination at Lys147 by HACE1 [SIGNOR; PMID 23864022]
Binding partners, no direction known: ACTB [Adhesome, HPRD, SPIKE; PMID 11027608, 16189514]; ARL2BP [SPIKE; PMID 20936779]; ASAH1 [Cui2007, Wang]; CAV1 [Adhesome, BioGRID, HINT, HPRD, IntAct; PMID 15976327, 17658519, 20460433, 27250250, 22614015, 24625804]; CDC42 [Cui2007, Wang]; CFAP36 [SPIKE; PMID 20936779]; COG5 [SPIKE; PMID 20936779]; CSN2 [SPIKE; PMID 20936779]; DOCK8 [HPRD, SPIKE; PMID 15304341, 16189514]; FLNA [Adhesome, HPRD, Wang; PMID 10051605, 11146652]; FMNL1 [HPRD, SPIKE; PMID 10958683, 16189514]; HPS4 [SPIKE; PMID 20936779]; JUN [HINT, IntAct; PMID 25609649, 32814053]; KPNA4 [SPIKE; PMID 20936779]; KPNA6 [SPIKE; PMID 20936779]; LATS1 [SPIKE; PMID 20936779]; MAGI1 [SPIKE; PMID 20936779]; MCM3AP [SPIKE; PMID 20936779]; MTNR1A [HPRD, SPIKE; PMID 17215244, 17145710]; MYH9 [Adhesome, SPIKE; PMID 20936779]; NOXA1 [HPRD, InnateDB; PMID 12716910, 20110267]; PARD6A [HINT, HPRD, InnateDB, Lit-BM-17, SPIKE; PMID 10873802, 11260256, 16189514]; PARD6B [HPRD, InnateDB, Lit-BM-17, SPIKE; PMID 11260256, 17145710]; PARD6G [HPRD, InnateDB, Lit-BM-17, SPIKE; PMID 11260256, 17145710]; PIP4K2A [HPRD, SPIKE; PMID 7629060]; PIR [Cui2007, Wang]; PLCG1 [Adhesome, DOMINO, IntAct, NetPath; PMID 19264842]; PLXNB1 [HINT, HPRD; PMID 21912513, 12123608]; PRKN [HPRD, SPIKE; PMID 16169070]; RAC1 [BioGRID, HINT, HPRD, NetPath; PMID 11134022, 11135665, 14625275, 17452788, 21613211, 22842228, 23284172, 27150042, 29089502, 33184172, 9857026, 11021801, 15262978, 17018610]
Binding partners, no direction known: RTKN [DOMINO, SPIKE; PMID 18256687]; SFPQ [SPIKE; PMID 20936779]; SH3RF1 [BioGRID, InnateDB, Lit-BM-17, SPIKE; PMID 22128169, 17535800, 20696164, 20936779]; STAU1 [HPRD, SPIKE; PMID 15121898]; SYNJ2 [HINT, HPRD, Lit-BM-17, SPIKE; PMID 11084340, 20936779]; TNFAIP8L2 [DIP, HINT; PMID 22949657, 24274578]; TNFRSF12A [HPRD, NetPath; PMID 14573547, 17018610]; TUBA4A [HPRD, SPIKE; PMID 8631991, 16189514]; UBC [HINT, SPIKE; PMID 20460433, 20936779]; UNKL [Lit-BM-17, SPIKE; PMID 20148946]; WAS [HPRD, SPIKE; PMID 8643625, 16189514, 8805223]

Intercellular roles and location: intracellular, plasma membrane
SIGNOR pathways: Acute Myeloid Leukemia; Axon guidance; Macropinocytosis ; WNT Signaling
NetPath pathways: Advanced glycation end-products (AGE/RAGE); Alpha6 Beta4 Integrin; Androgen receptor (AR); B cell receptor (BCR); Brain-derived neurotrophic factor (BDNF); Corticotropin-releasing hormone (CRH); Epidermal growth factor receptor (EGFR); Fibroblast growth factor-1 (FGF1); Gastrin; Interleukin-3 (IL-3); Interleukin-5 (IL-5); Interleukin-6 (IL-6); Kit Receptor; Leptin; Prolactin; Receptor activator of nuclear factor kappa-B ligand (RANKL); TNF-related weak inducer of apoptosis (TWEAK); Thyroid-stimulating hormone (TSH); Tumor necrosis factor (TNF) alpha; Wnt
SignaLink pathways: JAK/STAT; Receptor tyrosine kinase; Toll-like receptor; WNT